# CD160 antigen
KEGG ortholog K06542
Symbol: CD160

Functional classification
KEGG Orthology (KO) > Brite Hierarchies > Protein families: signaling and cellular processes > CD molecules
KEGG Orthology (KO) > Brite Hierarchies > Protein families: signaling and cellular processes > Glycosylphosphatidylinositol (GPI)-anchored proteins
CD molecules > Proteins
Glycosylphosphatidylinositol (GPI)-anchored proteins > Receptors

Genes in model organisms
Homo sapiens (human): CD160
Mus musculus (house mouse): Cd160
Rattus norvegicus (rat): Cd160

References
Cai G et al. CD160 inhibits activation of human CD4+ T cells through interaction with herpesvirus entry mediator. Nat Immunol 9:176-85 (2008) doi:10.1038/ni1554
